Cholesterol synthesis pathway and protein prenylation
Statin therapy in autoimmunity: From protein prenylation to immunomodulation. John Greenwood, et al. Nat Rev Immunol. ;6(5):10.1038/nri1839. PMC3842637, F1

The cholesterol synthesis pathway and protein prenylation. Statins inhibit the conversion of HMGCoA to L-mevalonate through competitive inhibition of the rate limiting enzyme HMGCoA reductase. This inhibition results in a decrease in the downstream biosynthesis of cholesterol and other intermediate metabolites including the isoprenoids farnesyl pyrophosphate and geranylgeranyl pyrophosphate. These isoprenoid pyrophosphates serve as essential adjuncts in the posttranslational modification of numerous key proteins that act as molecular switches including the small GTPases Ras, Rac and Rho. The posttranslational modification enables these signaling proteins to associate with membranes which are requisite for most of their biological function.
